Caption: Xylose is oxidized to xylonolactone by the xylose dehydrogenase (encoded by CcxylB). Xylonolactone is hydrolyzed to xylonate by the xylonolactonase (encoded by xylC). Xylonate dehydratase (encoded by yjhG) catalyzes the dehydration of xylonate to produce 3-deoxy-pentulosonate. Then 3-deoxy-pentulosonate is decarboxylated by 2-keto acid decarboxylase (encoded by mdlC) to form 3,4-dihydroxybutyraldehyde. At last, 3,4-dihydroxybutyraldehyde is reduced by the aldehyde reductase (encoded by adhP) to generate BT. Xylose isomerase (encoded by xylA) and xylulose kinase (encoded by EcxylB) responsible for xylose metabolism are knocked out to block the branched pathways.
Paper: Biotechnological production of 1,2,4-butanetriol: An efficient process to synthesize energetic material precursor from renewable biomass. Yujin Cao, et al. Sci Rep. 2015;5:18149. PMC4680960, F1
Pathway figure: Biotechnological production of 1,2,4-butanetriol: An efficient process to synthesize energetic material precursor from renewable biomass
